Rilmenidine
KEGG compound C11120
Also called: Oxaminozoline

Properties:
- Formula: C10H16N2O
- Exact mass: 180.1263
- Mol weight: 180.25

Comment:
- Same as: D08482

Cross-references:
- CAS: 54187-04-1
- PubChem: 13302
- NIKKAJI: J23.709D
